cypermethrin (part 1 of 2)
Mus musculus, Comparative Toxicogenomics Database, MeSH C017160

Cypermethrin results in increased expression of mRNA:
- Aass, Als2, Apc, Apoe, Aqr, Atm, Atrx, Cat, Ccs, Cry2, Cygb, Duox1, Ercc6, Fancc, Fancg, Fmo2, Gpx4, Gsr, Gstk1, Gtf2h1, Kif9, Mb, Mbd4, Mgmt, Mlh1, Mpo, Mpp4, Mt2, Ncf2, Ngb, Nox4, Nudt15, Pinx1, Pms1, Pold3, Polh, Poli, Ppp1r15b, Prdx2, Prdx4, Prdx5, Prdx6b, Psmb5, Rad51, Rad51b, Rad51c, Rag2, Slc41a3, Sod2, Srd5a2, Srxn1, Terf1, Tmod1, Trex1, Trpc2, Txnip, Txnrd2, Txnrd3, Ung, Vim, Wrn (PMID 21142847)
- Mapda, Apln, Aplnr, B3galt4, Bambi, C1galt1c1, Cd93, Cenpa, Chchd2, Cldn5, Cox14, Dmrta1, Eif4e, Gja6, Grp, Hamp2, Hpdl, Ifitm3, Ift70b, Iqub, Kdr, Kti12, Lpp, Lysmd2, Mapk10, Mterf1b, Nhsl1, Nrarp, Nxph4, Or10ak14, Or11g25, Or13a25, Or2y1b, Or52n2, Or7a35, Otub2, Pbk, Rdh14, Rpl35, Rpl37rt, Senp8, Smim12, Taf7, Tex24, Timm10, Timm8a1, Tmem74, Trmt9b, Vmn1r84, Vmn2r7, Xpnpep3, Zfp300, Zfp36l2, Zfp617, Zfp709 (PMID 29020013)
- Bmf, C1qb, Fabp4, Hic1, Hsd11b2, Ngfr, Oosp1, Pth1r, Snai1, Snai2, Twist2, Wnt4, Xaf1 (PMID 35031408)
- Cga, Cyp11a1, Fshb, Lhb, Star (PMID 28731686)
- Foxa2, Gsta1, Nanog, Nqo1, Pou5f1 (PMID 32214279)
- Casp3, Ptgs2, Tnf (PMID 34714723)
- Cyp2b10, Cyp2j11, Cyp3a13 (PMID 31659573)
- Egr1, Fos, Jun (PMID 29149324)
- Gpx1, Gpx2, Sod1 (PMID 21397294)
- Cdkn1c, Foxo1 (PMID 37011868)
- Esr1, Esr2 (PMID 20574910)
- Gnrh1, Kiss1 (PMID 35931855)
- Cyp19a1 (PMID 24810582)
- Depp1 (PMID 40517329)
- Nr1i3 (PMID 16929008)
- Pgr (PMID 29253587)

Cypermethrin results in decreased expression of mRNA:
- Acer2, Acot2, Armcx5, Atp5mk, C1qtnf9, Cox7c, Cox8b, Dbi, Depp1, F3, Fau, H1f2, H2bc7, H4c14, H4c6, Hba-a2, Hrk, Ltb4r2, Magea9-ps, Mmp10, Mrpl14, Mt2, Nanp, Nr1d1, Nudt18, Or2a25, Or4b1d, Or52ab4, Or52n2b, Or5d16, Or5g9, Or5w15, Or6k2, Or8g51, Plekhf1, Pmch, Ppt1, Prxl2a, Rpl13, Rpl15, Rpl29, Rpl32l, Rpl9, Rps18, Rps27a, Spp1, Sult1a1, Tas2r102, Txnip, Usp17ld (PMID 29020013)
- Aqp1, Btg2, Ccn1, Cd36, Cd52, Cdkn1b, Cyp19a1, Hsd17b1, Hspg2, Mpo, Nr4a1, S100a8, Nherf1 (PMID 35031408)
- Ar, Ccna1, Ccnd2, Esr1, Hsd17b3, Hsd3b1, Insl3, Nanos3, Pcna, Stra8 (PMID 24810582)
- Corin, Gcm1, Hand1, Hes1, Hey2, Vegfa (PMID 38582279)
- Cyp26b1, Cyp3a44, Dhrs9, Retsat, Socs2, Stat4 (PMID 31659573)
- Akt1, Bcl2l1, Cat, Il10, Sirt1 (PMID 34714723)
- Bmp2, Ccnd3, Cdkn1a, Igfbp1 (PMID 36116546)
- Hmox1, Nfe2l2, Nqo1 (PMID 31907151)
- Lif, Mki67, Mmp9 (PMID 37011868)
- Cyp17a1, Hmgcs1 (PMID 21397294)
- Apaf1 (PMID 34559034)
- Cyp11a1 (PMID 20131380)
- Fgf5 (PMID 32214279)
- Gabrg2 (PMID 24220872)
- Hoxa10 (PMID 29253587)
- Lox (PMID 40517329)
- Mir155 (PMID 29471534)
- Star (PMID 19862501)

Cypermethrin results in decreased expression of protein:
- Ar, Cyp17a1, Esr1, Hsd17b3, Hsd3b1, Pcna (PMID 24810582)
- Bmp2, Cdk4, Cdk6, Igfbp1, Pgr (PMID 36116546)
- Bcl2, Dll4, Notch2, Slc16a3 (PMID 38582279)
- Cdkn1a, Lif, Mki67, Mmp9 (PMID 37011868)
- Cyp11a1, Sf1, Yy1 (PMID 34794910)
- Hmox1, Nfe2l2, Nqo1 (PMID 31907151)
- Amh, Ddx4 (PMID 35031408)
- Apaf1 (PMID 34559034)
- Hoxa10 (PMID 29253587)
- Inhbb (PMID 30974244)
- Star (PMID 19862501)

Cypermethrin results in increased expression of protein:
- Bax, Cycs, Tpbpa (PMID 38582279)
- Bmf, Fshb, Lhb (PMID 35031408)
- Egr1, Fos, Jun (PMID 29149324)
- Cdkn1c, Foxo1 (PMID 37011868)
- Esr1, Pgr (PMID 29253587)
- Shbg, Trf (PMID 30974244)
- Mapt (PMID 26143737)
- Sqstm1 (PMID 38040083)

Cypermethrin results in decreased activity of protein:
- Cyp1a1, Cyp1a2, Cyp1b1, Cyp2b10, Cyp2c29, Cyp2e1, Cyp3a11 (PMID 18420780)
- Kyat1, Kynu (PMID 7175100)
- Abat (PMID 24220872)
- Cat (PMID 18214882)
- Glul (PMID 24649940)

Cypermethrin affects the expression of mRNA:
- Cyp1a1, Cyp1b1, Gpx1, Sod2, T, Ugt1a6a (PMID 32214279)
- Fshb, Gnrh1, Kiss1 (PMID 35931855)
- Mertk (PMID 29020013)
- Pcna (PMID 24810582)

Cypermethrin results in decreased phosphorylation of protein:
- Akt1, Mtor, Rps6kb1 (PMID 37011868)
- Jun, Mapk8, Sp1 (PMID 34794910)

Cypermethrin results in increased expression of:
- Cyp1b1, Gsta1, Nqo1, Ugt1a6a (PMID 32214279)

Cypermethrin results in increased cleavage of protein:
- Casp3, Casp9 (PMID 38582279)

Cypermethrin results in increased secretion of protein:
- Fshb, Lhb (PMID 28731686)

Cypermethrin affects the secretion of protein:
- Gnrh1 (PMID 28731686)
- Lhb (PMID 35931855)

Cypermethrin affects the expression of protein:
- Gria1 (PMID 26143737)
- Pcna (PMID 24810582)

Cypermethrin results in increased activity of protein:
- Cat (PMID 21397294)

Cypermethrin results in increased phosphorylation of mRNA:
- Eif4ebp1 (PMID 37011868)

Cypermethrin results in increased phosphorylation of protein:
- Eif4ebp1 (PMID 37011868)

Interactions in context:
- cypermethrin promotes the reaction [[lard co-treated with Cholesterol co-treated with Sucrose] results in increased expression of ACOX1 mRNA] (PMID 24440342)
- [cypermethrin co-treated with Chlorpyrifos] results in increased expression of ALPL protein (PMID 15991261)
- Plant Extracts inhibits the reaction [[cypermethrin co-treated with Chlorpyrifos] results in increased expression of ALPL protein] (PMID 15991261)
- [Chlorpyrifos co-treated with cypermethrin] results in decreased expression of APAF1 protein (PMID 34559034)
- Chlorpyrifos promotes the reaction [cypermethrin results in decreased expression of APAF1 mRNA] (PMID 34559034)
- cypermethrin promotes the reaction [Chlorpyrifos results in decreased expression of APAF1 mRNA] (PMID 34559034)
- cypermethrin inhibits the reaction [AR protein binds to SRC protein] (PMID 30974244)
- cypermethrin promotes the reaction [Lipopolysaccharides results in increased expression of ARG1 mRNA] (PMID 29471534)
- [cypermethrin results in decreased expression of MIR155 mRNA] which results in increased expression of BCL6 mRNA (PMID 29471534)
- [[cypermethrin results in decreased expression of MIR155 mRNA] which results in increased expression of BCL6 mRNA] which results in decreased expression of MAP2K4 protein (PMID 29471534)
- [[[cypermethrin results in decreased expression of MIR155 mRNA] which results in increased expression of BCL6 mRNA] which results in decreased expression of MAP2K4 protein] which results in decreased phosphorylation of and results in decreased activity of MAPK8 protein (PMID 29471534)
- [[[cypermethrin results in decreased expression of MIR155 mRNA] which results in increased expression of BCL6 mRNA] which results in decreased expression of MAP2K4 protein] which results in decreased phosphorylation of and results in decreased activity of MAPK9 protein (PMID 29471534)
- cypermethrin inhibits the reaction [Veratridine results in increased expression of BDNF mRNA] (PMID 11082455)
- [cypermethrin co-treated with Chlorpyrifos co-treated with profenofos] results in increased cleavage of CASP3 protein (PMID 21987380)
- [cypermethrin co-treated with Chlorpyrifos] results in decreased activity of CAT protein (PMID 15991261)
- Plant Extracts inhibits the reaction [[cypermethrin co-treated with Chlorpyrifos] results in decreased activity of CAT protein] (PMID 15991261)
- [propetamphos co-treated with cypermethrin] results in decreased activity of CAT protein (PMID 18214882)
- cypermethrin promotes the reaction [Lipopolysaccharides results in increased expression of CCL7 mRNA] (PMID 29471534)
- CES2A protein affects the metabolism of cypermethrin (PMID 15123619)
- CES2E protein affects the metabolism of cypermethrin (PMID 15123619)
- 1,2-bis(2-aminophenoxy)ethane N,N,N',N'-tetraacetic acid acetoxymethyl ester inhibits the reaction [cypermethrin results in increased expression of CGA mRNA] (PMID 28731686)
- 2-(2-chloro-4-iodophenylamino)-N-cyclopropylmethoxy-3,4-difluorobenzamide inhibits the reaction [cypermethrin results in increased expression of CGA mRNA] (PMID 29149324)
- bisindolylmaleimide I inhibits the reaction [cypermethrin results in increased expression of CGA mRNA] (PMID 29149324)
- Egtazic Acid inhibits the reaction [cypermethrin results in increased expression of CGA mRNA] (PMID 28731686)
- Nimodipine inhibits the reaction [cypermethrin results in increased expression of CGA mRNA] (PMID 28731686)
- cypermethrin promotes the reaction [[lard co-treated with Cholesterol co-treated with Sucrose] results in increased expression of CPT1A mRNA] (PMID 24440342)
- [cypermethrin results in decreased susceptibility to Dihydrotestosterone] which results in decreased phosphorylation of CREB1 protein (PMID 30974244)
- 1,2-bis(2-aminophenoxy)ethane N,N,N',N'-tetraacetic acid acetoxymethyl ester inhibits the reaction [cypermethrin results in increased expression of CYP11A1 mRNA] (PMID 28731686, 35931855)
- Egtazic Acid inhibits the reaction [cypermethrin results in increased expression of CYP11A1 mRNA] (PMID 28731686, 35931855)
- Nimodipine inhibits the reaction [cypermethrin results in increased expression of CYP11A1 mRNA] (PMID 28731686, 35931855)
- Sodium Selenite inhibits the reaction [cypermethrin results in decreased expression of CYP26B1 mRNA] (PMID 31659573)
- Sodium Selenite inhibits the reaction [cypermethrin results in increased expression of CYP2B10 mRNA] (PMID 31659573)
- Sodium Selenite inhibits the reaction [cypermethrin results in increased expression of CYP2J11 mRNA] (PMID 31659573)
- Sodium Selenite inhibits the reaction [cypermethrin results in increased expression of CYP3A13 mRNA] (PMID 31659573)
- Sodium Selenite inhibits the reaction [cypermethrin results in decreased expression of CYP3A44 mRNA] (PMID 31659573)
- [lard co-treated with Cholesterol co-treated with Sucrose co-treated with cypermethrin] results in increased expression of DGAT1 mRNA (PMID 24440342)
- Sodium Selenite inhibits the reaction [cypermethrin results in decreased expression of DHRS9 mRNA] (PMID 31659573)
- [cypermethrin results in decreased susceptibility to Dihydrotestosterone] which results in decreased phosphorylation of EGFR protein (PMID 30974244)
- 1,2-bis(2-aminophenoxy)ethane N,N,N',N'-tetraacetic acid acetoxymethyl ester inhibits the reaction [cypermethrin results in increased expression of EGR1 protein] (PMID 29149324)
- bisindolylmaleimide I inhibits the reaction [cypermethrin results in increased expression of EGR1 protein] (PMID 29149324)
- cypermethrin inhibits the reaction [Dihydrotestosterone results in increased expression of EGR1 mRNA] (PMID 30974244)
- cypermethrin inhibits the reaction [Dihydrotestosterone results in increased expression of EGR1 protein] (PMID 30974244)
- Egtazic Acid inhibits the reaction [cypermethrin results in increased expression of EGR1 protein] (PMID 29149324)
- 1,2-bis(2-aminophenoxy)ethane N,N,N',N'-tetraacetic acid acetoxymethyl ester inhibits the reaction [cypermethrin results in increased expression of FOS protein] (PMID 29149324)
- bisindolylmaleimide I inhibits the reaction [cypermethrin results in increased expression of FOS protein] (PMID 29149324)
- cypermethrin inhibits the reaction [Veratridine results in increased expression of FOS mRNA] (PMID 11082455)
- Egtazic Acid inhibits the reaction [cypermethrin results in increased expression of FOS protein] (PMID 29149324)
- 1,2-bis(2-aminophenoxy)ethane N,N,N',N'-tetraacetic acid acetoxymethyl ester inhibits the reaction [cypermethrin results in increased expression of FSHB mRNA] (PMID 28731686)
- 1,2-bis(2-aminophenoxy)ethane N,N,N',N'-tetraacetic acid acetoxymethyl ester inhibits the reaction [cypermethrin results in increased secretion of FSHB protein] (PMID 28731686)
- 2-(2-chloro-4-iodophenylamino)-N-cyclopropylmethoxy-3,4-difluorobenzamide inhibits the reaction [cypermethrin results in increased expression of FSHB mRNA] (PMID 29149324)
- bisindolylmaleimide I inhibits the reaction [cypermethrin results in increased expression of FSHB mRNA] (PMID 29149324)
- cypermethrin results in increased expression of and results in increased secretion of FSHB protein (PMID 29149324)
- Egtazic Acid inhibits the reaction [cypermethrin results in increased expression of FSHB mRNA] (PMID 28731686)
- Egtazic Acid inhibits the reaction [cypermethrin results in increased secretion of FSHB protein] (PMID 28731686)
- Nimodipine inhibits the reaction [cypermethrin results in increased expression of FSHB mRNA] (PMID 28731686)
- Nimodipine inhibits the reaction [cypermethrin results in increased secretion of FSHB protein] (PMID 28731686)
- [cypermethrin co-treated with Chlorpyrifos] results in increased expression of GOT1 protein (PMID 15991261)
- Plant Extracts inhibits the reaction [[cypermethrin co-treated with Chlorpyrifos] results in increased expression of GOT1 protein] (PMID 15991261)
- [cypermethrin co-treated with Chlorpyrifos] results in increased expression of GPT protein (PMID 15991261)
- Plant Extracts inhibits the reaction [[cypermethrin co-treated with Chlorpyrifos] results in increased expression of GPT protein] (PMID 15991261)
- [cypermethrin co-treated with Chlorpyrifos] results in decreased activity of GPX1 protein (PMID 15991261)
- Plant Extracts inhibits the reaction [[cypermethrin co-treated with Chlorpyrifos] results in decreased activity of GPX1 protein] (PMID 15991261)
- [cypermethrin co-treated with Chlorpyrifos] results in decreased activity of GSR protein (PMID 15991261)
- Plant Extracts inhibits the reaction [[cypermethrin co-treated with Chlorpyrifos] results in decreased activity of GSR protein] (PMID 15991261)
- cypermethrin inhibits the reaction [Lipopolysaccharides results in increased expression of IL1B mRNA] (PMID 29471534)
- 1,2-bis(2-aminophenoxy)ethane N,N,N',N'-tetraacetic acid acetoxymethyl ester inhibits the reaction [cypermethrin results in increased expression of JUN protein] (PMID 29149324)
- bisindolylmaleimide I inhibits the reaction [cypermethrin results in increased expression of JUN protein] (PMID 29149324)
- Egtazic Acid inhibits the reaction [cypermethrin results in increased expression of JUN protein] (PMID 29149324)
- 1,2-bis(2-aminophenoxy)ethane N,N,N',N'-tetraacetic acid acetoxymethyl ester inhibits the reaction [cypermethrin results in increased expression of LHB mRNA] (PMID 28731686)
- 1,2-bis(2-aminophenoxy)ethane N,N,N',N'-tetraacetic acid acetoxymethyl ester inhibits the reaction [cypermethrin results in increased secretion of LHB protein] (PMID 28731686)
- 2-(2-chloro-4-iodophenylamino)-N-cyclopropylmethoxy-3,4-difluorobenzamide inhibits the reaction [cypermethrin results in increased expression of LHB mRNA] (PMID 29149324)
- bisindolylmaleimide I inhibits the reaction [cypermethrin results in increased expression of LHB mRNA] (PMID 29149324)
- cypermethrin inhibits the reaction [cetrorelix results in decreased secretion of LHB protein] (PMID 28731686)
- cypermethrin results in increased expression of and results in increased secretion of LHB protein (PMID 29149324)
- Egtazic Acid inhibits the reaction [cypermethrin results in increased expression of LHB mRNA] (PMID 28731686)
- Egtazic Acid inhibits the reaction [cypermethrin results in increased secretion of LHB protein] (PMID 28731686)
- Nimodipine inhibits the reaction [cypermethrin results in increased expression of LHB mRNA] (PMID 28731686)
- Nimodipine inhibits the reaction [cypermethrin results in increased secretion of LHB protein] (PMID 28731686)
- Sirolimus promotes the reaction [cypermethrin results in decreased expression of LIF protein] (PMID 37011868)
- cypermethrin results in increased lipidation of and results in increased localization of MAP1LC3B protein (PMID 38040083)
- 1,2-bis(2-aminophenoxy)ethane N,N,N',N'-tetraacetic acid acetoxymethyl ester inhibits the reaction [cypermethrin results in increased phosphorylation of and results in increased activity of MAPK1 protein] (PMID 29149324)
- bisindolylmaleimide I inhibits the reaction [cypermethrin results in increased phosphorylation of MAPK1 protein] (PMID 29149324)
- [cypermethrin results in decreased susceptibility to Dihydrotestosterone] which results in decreased phosphorylation of MAPK1 protein (PMID 30974244)
- cypermethrin results in increased phosphorylation of and results in increased activity of MAPK1 protein (PMID 29149324)
- Egtazic Acid inhibits the reaction [cypermethrin results in increased phosphorylation of and results in increased activity of MAPK1 protein] (PMID 29149324)
- Nimodipine inhibits the reaction [cypermethrin results in increased phosphorylation of and results in increased activity of MAPK1 protein] (PMID 29149324)
- Thapsigargin inhibits the reaction [cypermethrin results in increased phosphorylation of and results in increased activity of MAPK1 protein] (PMID 29149324)
- 1,2-bis(2-aminophenoxy)ethane N,N,N',N'-tetraacetic acid acetoxymethyl ester inhibits the reaction [cypermethrin results in increased phosphorylation of and results in increased activity of MAPK3 protein] (PMID 29149324)
- bisindolylmaleimide I inhibits the reaction [cypermethrin results in increased phosphorylation of MAPK3 protein] (PMID 29149324)
- [cypermethrin results in decreased susceptibility to Dihydrotestosterone] which results in decreased phosphorylation of MAPK3 protein (PMID 30974244)
- cypermethrin results in increased phosphorylation of and results in increased activity of MAPK3 protein (PMID 29149324)
- Egtazic Acid inhibits the reaction [cypermethrin results in increased phosphorylation of and results in increased activity of MAPK3 protein] (PMID 29149324)
- Nimodipine inhibits the reaction [cypermethrin results in increased phosphorylation of and results in increased activity of MAPK3 protein] (PMID 29149324)
- Thapsigargin inhibits the reaction [cypermethrin results in increased phosphorylation of and results in increased activity of MAPK3 protein] (PMID 29149324)
- W 7 inhibits the reaction [cypermethrin results in increased phosphorylation of and results in increased activity of MAPK3 protein] (PMID 29149324)
- cypermethrin promotes the reaction [Lipopolysaccharides results in increased expression of MGL2 mRNA] (PMID 29471534)
- MIR140 affects the reaction [cypermethrin results in decreased expression of SF1 protein] (PMID 34794910)
- cypermethrin promotes the reaction [Lipopolysaccharides results in increased expression of MMP10 mRNA] (PMID 29471534)
- 4,6-dimorpholino-N-(4-nitrophenyl)-1,3,5-triazin-2-amine inhibits the reaction [cypermethrin results in decreased expression of MMP9 protein] (PMID 37011868)
- cypermethrin promotes the reaction [Lipopolysaccharides results in increased expression of MMP9 mRNA] (PMID 29471534)
- Sirolimus promotes the reaction [cypermethrin results in decreased expression of MMP9 protein] (PMID 37011868)
- Sirolimus promotes the reaction [cypermethrin results in decreased phosphorylation of MTOR protein] (PMID 37011868)
- cypermethrin inhibits the reaction [Lipopolysaccharides results in increased expression of NOS2 mRNA] (PMID 29471534)
- cypermethrin binds to and results in increased activity of NR1I2 protein (PMID 21115097, 33049310)
- cypermethrin binds to and results in increased activity of NR1I3 protein (PMID 18832183)
- cypermethrin inhibits the reaction [Androstane-3,17-diol binds to and results in decreased activity of NR1I3 protein] (PMID 18832183)
- [lard co-treated with Cholesterol co-treated with Sucrose co-treated with cypermethrin] results in increased expression of PKLR mRNA (PMID 24440342)
- cypermethrin promotes the reaction [[lard co-treated with Cholesterol co-treated with Sucrose] results in increased expression of PPARA mRNA] (PMID 24440342)
- cypermethrin binds to and results in increased activity of PPARG protein (PMID 33049310)
- [cypermethrin binds to and results in decreased activity of PTGS2 protein] which results in decreased chemical synthesis of and results in decreased secretion of Prostaglandin D2 (PMID 26359731)
- 1,2-bis(2-aminophenoxy)ethane N,N,N',N'-tetraacetic acid acetoxymethyl ester inhibits the reaction [cypermethrin results in increased phosphorylation of and results in increased activity of RAF1 protein] (PMID 29149324)
- bisindolylmaleimide I inhibits the reaction [cypermethrin results in increased phosphorylation of RAF1 protein] (PMID 29149324)
- cypermethrin promotes the reaction [[Hydrogen Peroxide co-treated with Tetradecanoylphorbol Acetate] results in increased activity of RAF1 protein] (PMID 14623285)
- cypermethrin results in increased phosphorylation of and results in increased activity of RAF1 protein (PMID 29149324)
- Egtazic Acid inhibits the reaction [cypermethrin results in increased phosphorylation of and results in increased activity of RAF1 protein] (PMID 29149324)
- Nimodipine inhibits the reaction [cypermethrin results in increased phosphorylation of and results in increased activity of RAF1 protein] (PMID 29149324)
- Thapsigargin inhibits the reaction [cypermethrin results in increased phosphorylation of and results in increased activity of RAF1 protein] (PMID 29149324)
- W 7 inhibits the reaction [cypermethrin results in increased phosphorylation of and results in increased activity of RAF1 protein] (PMID 29149324)
- cypermethrin promotes the reaction [Lipopolysaccharides results in increased expression of RETNLA mRNA] (PMID 29471534)
- Sodium Selenite inhibits the reaction [cypermethrin results in decreased expression of RETSAT mRNA] (PMID 31659573)
- [lard co-treated with Cholesterol co-treated with Sucrose co-treated with cypermethrin] results in increased expression of SCD1 mRNA (PMID 24440342)
- cypermethrin promotes the reaction [[lard co-treated with Cholesterol co-treated with Sucrose] results in increased expression of SLC2A2 mRNA] (PMID 24440342)
